Possible Homo sapiens genes, matched automatically to the figure's text: PTEN, ATM, BACH1, KEAP1, MAF, MDM2, GSK3B, BAD

Caption: Pathway Diagram of Oxidative Stress along with PI3k/Akt. Inclusion of PI3k/Akt pathways along with oxidative stress pathways and study how they can lead to aberrant be-haviour in cells.
Paper: Boolean modeling and fault diagnosis in oxidative stress response. Sriram Sridharan, et al. BMC Genomics. 2012;13(Suppl 6):S4-S4. PMC3481480, F11
Pathway figure: Pathway Diagram of Oxidative Stress along with PI3k/Akt
